ZP1: pathway-derived functional interactions
Reactome functional interaction network. Organism: Homo sapiens.

- ZP1 is functionally linked, without direction, to [same complex, shared input] ADAM2, ADAM20, ADAM21, ADAM30, B4GALT1.
- ZP1 is functionally linked, without direction, to [same complex] OVGP1, ZP2, ZP3, ZP4.